EC 2.7.1.33: pantothenate kinase (BRENDA) (part 4 of 6)

Protein in Plasmodium falciparum: studied in [Spry 2005]; strains 3D7 and FAF6 [Lehane 2007]; PF3D7_1420600 (Q8ILP4) [Spry 2018, Tjhin 2018]
Natural substrates and products in Plasmodium falciparum: ATP + (R)-pantothenate -> ADP + (R)-4'-phosphopantothenate (first step in coenzyme A biosynthesis) [Spry 2005]; ATP + (R)-pantothenate -> ADP + (R)-4'-phosphopantothenate [Spry 2018, Tjhin 2018]
Substrates and products in Plasmodium falciparum: ATP + (R)-pantothenate -> ADP + (R)-4'-phosphopantothenate [Spry 2005, Lehane 2007]; ATP + (2E)-3-[[(2R)-2,4-dihydroxy-3,3-dimethylbutanoyl]amino]prop-2-enoic acid -> ADP + 4'-phospho-CJ-15,801 (CJ-15,801, the compound is phosphorylated by pantothenate kinase (PanK). Subsequently, phospho-CJ-15,801 is accepted as a substrate by the next enzyme in the pathway (phosphopantothenoylcysteine synthetase, PPCS), and reacts to become cytidylylated. The cytidylylated phospho-CJ-15,801, which closely mimics the natural reaction intermediate and binds tightly and reversibly to the enzyme, does not react further and instead inhibits the enzyme) [Spry 2018]
Cofactors in Plasmodium falciparum: ATP [Spry 2005, Lehane 2007]
Metals and ions in Plasmodium falciparum: Mg2+ [Spry 2005]; Mg2+ (required) [Spry 2018, Tjhin 2018]
Inhibitors (-) in Plasmodium falciparum: (2R)-2,4-dihydroxy-3,3-dimethyl-N'-phenylbutanohydrazide (competitive, pantothenic acid analogue with 2,4-dihydroxy-3,3-dimethylbutyramide core of pantothenate, inhibition mechanism) [Spry 2005]; (2R)-2,4-dihydroxy-3,3-dimethylbutanohydrazide (competitive, pantothenic acid analogue with 2,4-dihydroxy-3,3-dimethylbutyramide core of pantothenate, inhibition mechanism) [Spry 2005]; (2R)-2,4-dihydroxy-N-(2-hydroxyethyl)-3,3-dimethylbutanamide (competitive, pantothenic acid analogue with 2,4-dihydroxy-3,3-dimethylbutyramide core of pantothenate, inhibition mechanism) [Spry 2005]; (2R)-N-(2,3-dihydroxypropyl)-2,4-dihydroxy-3,3-dimethylbutanamide (competitive, pantothenic acid analogue with 2,4-dihydroxy-3,3-dimethylbutyramide core of pantothenate, inhibition mechanism) [Spry 2005]; (2R)-N-allyl-2,4-dihydroxy-3,3-dimethylbutanamide (competitive, pantothenic acid analogue with 2,4-dihydroxy-3,3-dimethylbutyramide core of pantothenate, inhibition mechanism) [Spry 2005]; 2,4-dihydroxy-3,3-dimethyl N-(2-pentylcarbamoyl-ethyl)-butyramide (competitive, pantothenic acid analogue with 2,4-dihydroxy-3,3-dimethylbutyramide core of pantothenate, inhibition mechanism) [Spry 2005]; 2,4-dihydroxy-3,3-dimethyl N-(2-propylcarbamoylethyl)-butyramide (competitive, pantothenic acid analogue with 2,4-dihydroxy-3,3-dimethylbutyramide core of pantothenate, inhibition mechanism) [Spry 2005]; 2,4-dihydroxy-3,3-dimethyl N-[2-(3-ethoxy-propylcarbamoyl)-ethyl]-butyramide (competitive, pantothenic acid analogue with 2,4-dihydroxy-3,3-dimethylbutyramide core of pantothenate, inhibition mechanism) [Spry 2005]; 2,4-dihydroxy-3,3-dimethyl N-[2-(3-methylsulfanylpropylcarbamoyl)-ethyl]-butyramide (competitive, pantothenic acid analogue with 2,4-dihydroxy-3,3-dimethylbutyramide core of pantothenate, inhibition mechanism) [Spry 2005]; 2,4-dihydroxy-N-[2-(3-methoxy-propylcarbamoyl)-ethyl]-3,3-dimethyl-butyramide (competitive, pantothenic acid analogue with 2,4-dihydroxy-3,3-dimethylbutyramide core of pantothenate, inhibition mechanism) [Spry 2005]; in vivo antiplasmodial activities of the inhibitor molecules, overview [Spry 2005]; pantothenol (competitive inhibition) [Spry 2005]; acetyl-CoA (effective inhibitor) [Lehane 2007]; CoA (IC50: 0.2 mM) [Lehane 2007]; coenzyme A (feedback inhibition regulates pantothenol uptake. Furosemide reduces this inherent feedback inhibition by competing with coenzyme A for binding to pantothenate kinase, thereby increasing pantothenol uptake) [Lehane 2007]
Inhibitors (-) in Plasmodium falciparum: malonyl-CoA (effective inhibitor) [Lehane 2007]; (2E)-3-[[(2R)-2,4-dihydroxy-3,3-dimethylbutanoyl]amino]prop-2-enoic acid (CJ-15,801, an enamide analogue of pantothenate isolated from the fungus Seimatosporium sp. CL28611. CJ-15,801 is phosphorylated by pantothenate kinase (PanK). Subsequently, phospho-CJ-15,801 is accepted as a substrate by the next enzyme in the pathway (phosphopantothenoylcysteine synthetase, PPCS), and reacts to become cytidylylated. The cytidylylated phospho-CJ-15,801, which closely mimics the natural reaction intermediate and binds tightly and reversibly to the enzyme, does not react further and instead inhibits the enzyme) [Spry 2018]; (2E)-3-[[(2S)-2,4-dihydroxy-3,3-dimethylbutanoyl]amino]prop-2-enoic acid [Spry 2018]; (2Z)-3-[[(2R)-2,4-dihydroxy-3,3-dimethylbutanoyl]amino]prop-2-enoic acid [Spry 2018]; (2Z)-3-[[(2S)-2,4-dihydroxy-3,3-dimethylbutanoyl]amino]prop-2-enoic acid [Spry 2018]; benzyl (2E)-3-[[(2R)-2,4-dihydroxy-3,3-dimethylbutanoyl]amino]prop-2-enoate [Spry 2018]; benzyl (2E)-3-[[(2S)-2,4-dihydroxy-3,3-dimethylbutanoyl]amino]prop-2-enoate [Spry 2018]; benzyl (2Z)-3-[[(2R)-2,4-dihydroxy-3,3-dimethylbutanoyl]amino]prop-2-enoate [Spry 2018]; benzyl (2Z)-3-[[(2S)-2,4-dihydroxy-3,3-dimethylbutanoyl]amino]prop-2-enoate [Spry 2018]; ethyl (2E)-2-methyl-3-[[(4R)-2,2,5,5-tetramethyl-1,3-dioxane-4-carbonyl]amino]prop-2-enoate [Spry 2018]; ethyl (2E)-3-(2-oxoazepan-1-yl)prop-2-enoate [Spry 2018]; ethyl (2E)-3-(2-oxoazocan-1-yl)prop-2-enoate [Spry 2018]; ethyl (2E)-3-(2-oxoazonan-1-yl)prop-2-enoate [Spry 2018]; ethyl (2E)-3-benzamido-2-methylprop-2-enoate [Spry 2018]; ethyl (2E)-3-benzamidoprop-2-enoate [Spry 2018]; ethyl (2E)-3-[(pyridine-3-carbonyl)amino]prop-2-enoate [Spry 2018]; ethyl (2E)-3-[[(2R)-2,4-dihydroxy-3,3-dimethylbutanoyl]amino]-2-methylprop-2-enoate [Spry 2018]; ethyl (2E)-3-[[(2R)-2,4-dihydroxy-3,3-dimethylbutanoyl]amino]prop-2-enoate [Spry 2018]; ethyl (2E)-3-[[(2S)-2,4-dihydroxy-3,3-dimethylbutanoyl]amino]prop-2-enoate [Spry 2018]; ethyl (2E)-3-[[(4R)-2,2,5,5-tetramethyl-1,3-dioxane-4-carbonyl]amino]prop-2-enoate [Spry 2018]; ethyl (2Z)-3-[[(2R)-2,4-dihydroxy-3,3-dimethylbutanoyl]amino]prop-2-enoate [Spry 2018]; ethyl (2Z)-3-[[(2S)-2,4-dihydroxy-3,3-dimethylbutanoyl]amino]prop-2-enoate [Spry 2018]; methyl (2E)-3-[[(2R)-2,4-dihydroxy-3,3-dimethylbutanoyl]amino]prop-2-enoate [Spry 2018]; methyl (2E)-3-[[(2S)-2,4-dihydroxy-3,3-dimethylbutanoyl]amino]prop-2-enoate [Spry 2018]; methyl (2Z)-3-[[(2R)-2,4-dihydroxy-3,3-dimethylbutanoyl]amino]prop-2-enoate [Spry 2018]
Inhibitors (-) in Plasmodium falciparum: methyl (2Z)-3-[[(2S)-2,4-dihydroxy-3,3-dimethylbutanoyl]amino]prop-2-enoate [Spry 2018]; structure-activity analysis of (2E)-3-[[(2R)-2,4-dihydroxy-3,3-dimethylbutanoyl]amino]prop-2-enoic acid (CJ-15,801) analogues that interact with Plasmodium falciparum pantothenate kinase and inhibit parasite proliferation. Inhibitor selectivity, overview. The enamide analogues of pantothenate may inhibit pantothenate phosphorylation by one of two mechanisms: (i) by directly inhibiting PfPanK, or (ii) by serving as alternate substrates that are competitively phosphorylated. It is noteworthy that the IC50 value of the best pantothenate phosphorylation inhibitor is 13fold lower than the pantothenate concentration present in the assay (0.0018 mM). Assuming competition for the same binding site, this is consistent with the enamide binding PanK with higher affinity and/or being turned over more slowly than the natural substrate. Effect of pantothenate supplementation on the antiplasmodial activity of CJ-15,801 and derivatives [Spry 2018]; tert-butyl (2E)-3-[[(2R)-2,4-dihydroxy-3,3-dimethylbutanoyl]amino]prop-2-enoate [Spry 2018]; tert-butyl (2E)-3-[[(2S)-2,4-dihydroxy-3,3-dimethylbutanoyl]amino]prop-2-enoate [Spry 2018]; tert-butyl (2Z)-3-[[(2R)-2,4-dihydroxy-3,3-dimethylbutanoyl]amino]prop-2-enoate [Spry 2018]; tert-butyl (2Z)-3-[[(2S)-2,4-dihydroxy-3,3-dimethylbutanoyl]amino]prop-2-enoate [Spry 2018]; (2E)-3-[[(2R)-2,4-dihydroxy-3,3-dimethylbutanoyl]amino]prop-2-enoic acid [Tjhin 2018]
Ki in Plasmodium falciparum: 0.0019 mM for (2R)-2,4-dihydroxy-N-(2-hydroxyethyl)-3,3-dimethylbutanamide (37°C, versus pantothenate at 1 mM) [Spry 2005]; 0.013 mM for (2R)-2,4-dihydroxy-3,3-dimethylbutanohydrazide (37°C, versus pantothenate at 1 mM) [Spry 2005]; 0.076 mM for 2,4-dihydroxy-3,3-dimethyl N-[2-(3-methylsulfanylpropylcarbamoyl)-ethyl]-butyramide (37°C, versus pantothenate at 1 mM) [Spry 2005]; 0.082 mM for (2R)-N-allyl-2,4-dihydroxy-3,3-dimethylbutanamide (37°C, versus pantothenate at 1 mM) [Spry 2005]; 0.109 mM for 2,4-dihydroxy-N-[2-(3-methoxy-propylcarbamoyl)-ethyl]-3,3-dimethyl-butyramide (37°C, versus pantothenate at 1 mM) [Spry 2005]; 0.111 mM for 2,4-dihydroxy-3,3-dimethyl N-[2-(3-ethoxy-propylcarbamoyl)-ethyl]-butyramide (37°C, versus pantothenate at 1 mM) [Spry 2005]; 0.112 mM for 2,4-dihydroxy-3,3-dimethyl N-(2-propylcarbamoylethyl)-butyramide (37°C, versus pantothenate at 1 mM) [Spry 2005]; 0.129 mM for pantothenol (37°C, versus pantothenate at 1 mM) [Spry 2005]; 0.162 mM for 2,4-dihydroxy-3,3-dimethyl N-(2-pentylcarbamoyl-ethyl)-butyramide (37°C, versus pantothenate at 1 mM) [Spry 2005]; 0.2 mM for (2R)-2,4-dihydroxy-3,3-dimethyl-N'-phenylbutanohydrazide (37°C, versus pantothenate at 1 mM) [Spry 2005]; 4 mM for (2R)-N-(2,3-dihydroxypropyl)-2,4-dihydroxy-3,3-dimethylbutanamide (37°C, versus pantothenate at 1 mM) [Spry 2005]
IC50 in Plasmodium falciparum: 0.2 mM for CoA (IC50: 0.2 mM) [Lehane 2007]; 0.013 mM for benzyl (2Z)-3-[[(2R)-2,4-dihydroxy-3,3-dimethylbutanoyl]amino]prop-2-enoate (pH and temperature not specified in the publication) [Spry 2018]; 0.036 mM for (2Z)-3-[[(2R)-2,4-dihydroxy-3,3-dimethylbutanoyl]amino]prop-2-enoic acid (pH and temperature not specified in the publication) [Spry 2018]; 0.039 mM for tert-butyl (2E)-3-[[(2R)-2,4-dihydroxy-3,3-dimethylbutanoyl]amino]prop-2-enoate (pH and temperature not specified in the publication) [Spry 2018]; 0.042 mM for tert-butyl (2Z)-3-[[(2R)-2,4-dihydroxy-3,3-dimethylbutanoyl]amino]prop-2-enoate (pH and temperature not specified in the publication) [Spry 2018]; 0.061 mM for ethyl (2E)-3-(2-oxoazonan-1-yl)prop-2-enoate (pH and temperature not specified in the publication) [Spry 2018]; 0.089 mM for benzyl (2E)-3-[[(2R)-2,4-dihydroxy-3,3-dimethylbutanoyl]amino]prop-2-enoate (pH and temperature not specified in the publication) [Spry 2018]; 0.093 mM for ethyl (2E)-2-methyl-3-[[(4R)-2,2,5,5-tetramethyl-1,3-dioxane-4-carbonyl]amino]prop-2-enoate (pH and temperature not specified in the publication) [Spry 2018]; 0.093 mM for ethyl (2E)-3-(2-oxoazocan-1-yl)prop-2-enoate (pH and temperature not specified in the publication) [Spry 2018]; 0.1 mM for (2E)-3-[[(2S)-2,4-dihydroxy-3,3-dimethylbutanoyl]amino]prop-2-enoic acid (above, pH and temperature not specified in the publication) [Spry 2018]; 0.1 mM for (2Z)-3-[[(2S)-2,4-dihydroxy-3,3-dimethylbutanoyl]amino]prop-2-enoic acid (above, pH and temperature not specified in the publication) [Spry 2018]; 0.1 mM for benzyl (2E)-3-[[(2S)-2,4-dihydroxy-3,3-dimethylbutanoyl]amino]prop-2-enoate (above, pH and temperature not specified in the publication) [Spry 2018]; 0.1 mM for benzyl (2Z)-3-[[(2S)-2,4-dihydroxy-3,3-dimethylbutanoyl]amino]prop-2-enoate (above, pH and temperature not specified in the publication) [Spry 2018]; 0.1 mM for ethyl (2E)-3-[[(2S)-2,4-dihydroxy-3,3-dimethylbutanoyl]amino]prop-2-enoate (above, pH and temperature not specified in the publication) [Spry 2018]; 0.1 mM for ethyl (2Z)-3-[[(2S)-2,4-dihydroxy-3,3-dimethylbutanoyl]amino]prop-2-enoate (above, pH and temperature not specified in the publication) [Spry 2018]; 0.1 mM for methyl (2E)-3-[[(2S)-2,4-dihydroxy-3,3-dimethylbutanoyl]amino]prop-2-enoate (above, pH and temperature not specified in the publication) [Spry 2018]; 0.1 mM for methyl (2Z)-3-[[(2S)-2,4-dihydroxy-3,3-dimethylbutanoyl]amino]prop-2-enoate (above, pH and temperature not specified in the publication) [Spry 2018]
IC50 in Plasmodium falciparum: 0.1 mM for tert-butyl (2E)-3-[[(2S)-2,4-dihydroxy-3,3-dimethylbutanoyl]amino]prop-2-enoate (above, pH and temperature not specified in the publication) [Spry 2018]; 0.1 mM for tert-butyl (2Z)-3-[[(2S)-2,4-dihydroxy-3,3-dimethylbutanoyl]amino]prop-2-enoate (above, pH and temperature not specified in the publication) [Spry 2018]; 0.12 mM for ethyl (2E)-3-benzamido-2-methylprop-2-enoate (pH and temperature not specified in the publication) [Spry 2018]; 0.144 mM for ethyl (2E)-3-[[(4R)-2,2,5,5-tetramethyl-1,3-dioxane-4-carbonyl]amino]prop-2-enoate (pH and temperature not specified in the publication) [Spry 2018]; 0.158 mM for ethyl (2E)-3-benzamidoprop-2-enoate (pH and temperature not specified in the publication) [Spry 2018]; 0.159 mM for ethyl (2E)-3-[[(2R)-2,4-dihydroxy-3,3-dimethylbutanoyl]amino]prop-2-enoate (pH and temperature not specified in the publication) [Spry 2018]; 0.159 mM for ethyl (2Z)-3-[[(2R)-2,4-dihydroxy-3,3-dimethylbutanoyl]amino]prop-2-enoate (pH and temperature not specified in the publication) [Spry 2018]; 0.181 mM for ethyl (2E)-3-(2-oxoazepan-1-yl)prop-2-enoate (pH and temperature not specified in the publication) [Spry 2018]; 0.2 mM for (2E)-3-[[(2R)-2,4-dihydroxy-3,3-dimethylbutanoyl]amino]prop-2-enoic acid (above, pH and temperature not specified in the publication) [Spry 2018]; 0.2 mM for ethyl (2E)-3-[(pyridine-3-carbonyl)amino]prop-2-enoate (above, pH and temperature not specified in the publication) [Spry 2018]; 0.2 mM for ethyl (2E)-3-[[(2R)-2,4-dihydroxy-3,3-dimethylbutanoyl]amino]-2-methylprop-2-enoate (above, pH and temperature not specified in the publication) [Spry 2018]; 0.2 mM for ethyl (2E)-3-[[(2R)-2,4-dihydroxy-3,3-dimethylbutanoyl]amino]prop-2-enoate (above, pH and temperature not specified in the publication) [Spry 2018]; 0.2 mM for methyl (2E)-3-[[(2R)-2,4-dihydroxy-3,3-dimethylbutanoyl]amino]prop-2-enoate (above, pH and temperature not specified in the publication) [Spry 2018]; 0.2 mM for methyl (2Z)-3-[[(2R)-2,4-dihydroxy-3,3-dimethylbutanoyl]amino]prop-2-enoate (above, pH and temperature not specified in the publication) [Spry 2018]
Function in Plasmodium falciparum: malfunction (structure-activity analysis of (2E)-3-[[(2R)-2,4-dihydroxy-3,3-dimethylbutanoyl]amino]prop-2-enoic acid (CJ-15,801) analogues that interact with Plasmodium falciparum pantothenate kinase and inhibit parasite proliferation. The conservation of the R-pantoyl moiety and the trans-substituted double bond of CJ-15,801 is important for the selective, on-target antiplasmodial effect, while replacement of the carboxyl group is permitted, and, in one case, favored. The antiplasmodial potency of CJ-15,801 analogues, that retain the R-pantoyl and trans-substituted enamide moieties, correlates with inhibition of Plasmodium falciparum pantothenate kinase (PfPanK)-catalyzed pantothenate phosphorylation) [Spry 2018]; malfunction (mutations in the pantothenate kinase of Plasmodium falciparum confer diverse sensitivity profiles to antiplasmodial pantothenate analogues. Pfpank1 mutations mediate parasite resistance to PanOH and CJ-15,801. Parasites pressured with pantothenol or (2E)-3-[[(2R)-2,4-dihydroxy-3,3-dimethylbutanoyl]amino]prop-2-enoic acid (CJ-15,801) become resistant to these antiplasmodial pantothenate analogues. Whole-genome sequencing reveals mutations in one of two putative PanK genes (Pfpank1) in each resistant line. These mutations significantly alter PfPanK activity, with two conferring a fitness cost, consistent with Pfpank1 coding for a functional PanK that is essential for normal growth. Different pantothenate analogue classes have different mechanisms of action: some inhibit CoA biosynthesis while others inhibit CoA-utilising enzymes) [Tjhin 2018]; the structure of PfPanK1 minus its parasite-specific inserts is predicted by homology modeling using the AMPPNP and pantothenate-bound human PanK3 structure (PDB ID 5KPR) as a template. PfPanK1 shares 28% sequence identity with human PanK3 over the protein parts that are modeled [Tjhin 2018]; physiological function (the malaria-causing blood stage of Plasmodium falciparum requires extracellular pantothenate for proliferation. The parasite converts pantothenate into coenzyme A (CoA) via five enzymes, the first being a pantothenate kinase (PfPanK). Pfpank1 coding for a functional PanK that is essential for normal growth. Plasmodium falciparum parasites have previously been shown to survive equally well in a pantothenate-free complete RPMI 1640 medium supplemented with 0.1 mM CoA as compared to standard complete medium, consistent with them having the capacity to take up exogenous CoA, hence bypassing the need for any PfPanK activity) [Tjhin 2018]
Source tissue in Plasmodium falciparum: trophozoite [Spry 2005, Tjhin 2018]
Variants in Plasmodium falciparum: parasites pressured with pantothenol or CJ-15,801 become resistant to these antiplasmodial pantothenate analogues. Pfpank1 mutations mediate parasite resistance to PanOH and CJ-15,801. Whole-genome sequencing reveals mutations in one of two putative PanK genes (Pfpank1) in each resistant line. These mutations significantly alter PfPanK activity, with two conferring a fitness cost, consistent with Pfpank1 coding for a functional PanK that is essential for normal growth. Pfpank1 disruption plasmid, DELTAPfpank1-pCC-1 (SI), is transfected into wild-type Palsmodium falciparum strain 3D7 [Tjhin 2018]
Temperature optimum in Plasmodium falciparum: 37 °C (assay at) [Spry 2005]
Names used in Plasmodium falciparum: PanK [Lehane 2007, Spry 2018, Tjhin 2018]; pantothenate kinase 1 (UniProt) [Tjhin 2018]; PfPanK [Tjhin 2018]; Pfpank1 [Tjhin 2018]

Protein in Mus musculus: Pank1 (Q8K4K6) (isoforms mPanK1alpha, mPanK1beta) [Rock 2000, Rock 2002]; isozyme PanK1alpha [Virga 2006]; male C57BL6/J mice, isozyme PanK3 and PanK1beta [Zhang 2005]; studied in [Zhang 2007, Leonardi 2007b, Kuo 2007, Leonardi 2010b]; Pank1 (Q8K4K6), Pank3 (Q8R2W9) [Subramanian 2016]
Natural substrates and products in Mus musculus: ATP + (R)-pantothenate -> ADP + (R)-4'-phosphopantothenate (first step in coenzyme A biosynthesis) [Virga 2006]; ATP + (R)-pantothenate -> ADP + (R)-4'-phosphopantothenate (first step in coenzyme A biosynthesis, regulatory function) [Zhang 2005]; ATP + (R)-pantothenate -> ADP + (R)-4'-phosphopantothenate [Subramanian 2016]
Substrates and products in Mus musculus: ATP + D-pantothenate -> ADP + D-4'-phosphopantothenate [Rock 2000]; ATP + (R)-pantothenate -> ADP + (R)-4'-phosphopantothenate [Virga 2006, Zhang 2005, Leonardi 2010b]; ATP + pantothenate -> ADP + (R)-4-phosphopantothenate [Leonardi 2007b]
Cofactors in Mus musculus: ATP [Virga 2006, Zhang 2005]
Metals and ions in Mus musculus: Mg2+ [Virga 2006, Zhang 2005]; Mg2+ (required) [Subramanian 2016]
Activators (+) in Mus musculus: CoA (stimulates) [Rock 2000]; palmitoylcarnitine (activates) [Leonardi 2007b]
Inhibitors (-) in Mus musculus: acetyl-CoA (strong) [Rock 2000]; acyl-CoA-esters (long chain acyl CoA, feed-back inhibition, isoform PanK1alpha) [Rock 2002]; CoA (feed-back inhibition, isoform PanK1alpha) [Rock 2002]; (R)-4-(2,4-dihydroxy-3,3-dimethyl-butyrylamino)-butyric acid (2.7% inhibition at 0.1 mM, cell extract) [Virga 2006]; (R)-4-(2-amino-4-hydroxy-3,3-dimethyl-butyrylamino)-butyric acid (13.1% inhibition at 0.1 mM, cell extract) [Virga 2006]; 2,4-dihydroxy-3,3-dimethyl N-(2-heptylcarbamoyl-ethyl)-butyramide (89.6% inhibition at 0.1 mM, cell extract) [Virga 2006]; 2,4-dihydroxy-3,3-dimethyl N-(2-isobutylcarbamoyl-ethyl)-butyramide (89.9% inhibition at 0.1 mM, cell extract) [Virga 2006]; 2,4-dihydroxy-3,3-dimethyl N-(2-pentylcarbamoyl-ethyl)-butyramide (81.4% inhibition at 0.1 mM, cell extract) [Virga 2006]; 2,4-dihydroxy-3,3-dimethyl N-(2-phenethylcarbamoyl-ethyl)-butyramide (80.9% inhibition at 0.1 mM, cell extract) [Virga 2006]; 2,4-dihydroxy-3,3-dimethyl N-(2-propylcarbamoylethyl)-butyramide (86.8% inhibition at 0.1 mM, cell extract) [Virga 2006]; 2,4-dihydroxy-3,3-dimethyl N-(2-[1-methyl-3-phenyl-propylcarbamoyl]-ethyl)-butyramide (84.6% inhibition at 0.1 mM, cell extract) [Virga 2006]; 2,4-dihydroxy-3,3-dimethyl N-(2-[2-(3,4-dimethoxy-phenyl)-ethylcarbamoyl]-ethyl)-butyramide (70.5% inhibition at 0.1 mM, cell extract) [Virga 2006]; 2,4-dihydroxy-3,3-dimethyl N-(2-[3,4,5-trimethoxy-benzylcarbamoyl]-ethyl)-butyramide (57.4% inhibition at 0.1 mM, cell extract) [Virga 2006]; 2,4-dihydroxy-3,3-dimethyl N-[2-(2,6,6-trimethylbicyclo[3.1.1]hept-3-ylcarbamoyl)-ethyl]-butyramide (93.3% inhibition at 0.1 mM, cell extract) [Virga 2006]; 2,4-dihydroxy-3,3-dimethyl N-[2-(2-ethoxy-ethylcarbamoyl)-ethyl]-butyramide (68.9% inhibition at 0.1 mM, cell extract) [Virga 2006]; 2,4-dihydroxy-3,3-dimethyl N-[2-(2-ethylsulfanylethylcarbamoyl)-ethyl]-butyramide (82.9% inhibition at 0.1 mM, cell extract) [Virga 2006]; 2,4-dihydroxy-3,3-dimethyl N-[2-(2-methylsulfanylethylcarbamoyl)-ethyl]-butyramide (85.0% inhibition at 0.1 mM, cell extract) [Virga 2006]; 2,4-dihydroxy-3,3-dimethyl N-[2-(2-morpholin-4-yl-ethylcarbamoyl)-ethyl]-butyramide (39.1% inhibition at 0.1 mM, cell extract) [Virga 2006]; 2,4-dihydroxy-3,3-dimethyl N-[2-(3,7-dimethylocta-2,6-dienylcarbamoyl)-ethyl]-butyramide (98.9% inhibition at 0.1 mM, cell extract) [Virga 2006]; 2,4-dihydroxy-3,3-dimethyl N-[2-(3-ethoxy-propylcarbamoyl)-ethyl]-butyramide (61.2% inhibition at 0.1 mM, cell extract) [Virga 2006]; 2,4-dihydroxy-3,3-dimethyl N-[2-(3-methylsulfanylpropylcarbamoyl)-ethyl]-butyramide (87.2% inhibition at 0.1 mM, cell extract) [Virga 2006]
Inhibitors (-) in Mus musculus: 2,4-dihydroxy-3,3-dimethyl N-[2-(4-methoxy-benzylcarbamoyl)-ethyl]-3,3-dimethyl-butyramide (82.2% inhibition at 0.1 mM, cell extract) [Virga 2006]; 2,4-dihydroxy-3,3-dimethyl N-[3-(4-benzyl-piperazin-1-yl)-3-oxo-propyl]-butyramide (73.0% inhibition at 0.1 mM, cell extract) [Virga 2006]; 2,4-dihydroxy-N-[2-(2-hydroxy-ethylcarbamoyl)-ethyl]-3,3-dimethyl-butyramide (56.7% inhibition at 0.1 mM, cell extract) [Virga 2006]; 2,4-dihydroxy-N-[2-(2-methoxy-ethylcarbamoyl)-ethyl]-3,3-dimethyl-butyramide (67.6% inhibition at 0.1 mM, cell extract) [Virga 2006]; 2,4-dihydroxy-N-[2-(3-hydroxy-propylcarbamoyl)-ethyl]-3,3-dimethyl-butyramide (i.e. pantothenol, 70.3% inhibition at 0.1 mM, cell extract) [Virga 2006]; 2,4-dihydroxy-N-[2-(3-methoxy-propylcarbamoyl)-ethyl]-3,3-dimethyl-butyramide (64.9% inhibition at 0.1 mM, cell extract) [Virga 2006]; no inhibition by (S)-4-(2,4-dihydroxy-3,3-dimethyl-butyrylamino)-butyric acid, structural features required for enzyme inhibition, overview [Virga 2006]; acetyl-CoA (feedback inhibition, regulatory function, isozyme PanK1beta and isozyme PanK3, strong inhibition of mutant chimera PanK1beta-3-1beta, slight inhibition of mutant chimera PanK3-1beta-3) [Zhang 2005]; coenzyme A (feedback inhibition, regulatory function, isozyme PanK1beta, slight inhibition of isozyme PanK3) [Zhang 2005]; malonyl-CoA (feedback inhibition, regulatory function, isozyme PanK3, slight inhibition of isozyme PanK1beta) [Zhang 2005]; structural determinants for feedback inhibition [Zhang 2005]; palmitoyl-CoA (feedback inhibition, regulatory function, isozyme PanK3, mutant chimera PanK1beta-3-1beta, slight inhibition of mutant chimera PanK3-1beta-3) [Zhang 2005]; 4-(2,4-dihydroxy-3,3-dimethylbutylamido)butyric acid (competitive inhibitor; competitive inhibitor, IC50: 0.05-0.15 mM) [Zhang 2007]; acetyl-CoA [Leonardi 2007b]; acetyl-CoA (feedback inhibition, competitive versus ATP, but acetyl-CoA binds far more tightly than ATP. The 1alpha and 1beta isoforms are least sensitive to inhibition, whereas isoforms 2 and 3 are more potently inhibited by acetyl-CoA; feedback inhibition, competitive versus ATP, but acetyl-CoA binds far more tightly than ATP. The 1alpha and 1beta isoforms are least sensitive to inhibition, whereas isoforms 2 and 3 are more potently inhibited by acetyl-CoA; feedback inhibition, competitive versus ATP, but acetyl-CoA binds far more tightly than ATP. The 1alpha and 1beta isoforms are least sensitive to inhibition, whereas isoforms 2 and 3 are more potently inhibited by acetyl-CoA. Comparison of the overall structures of the actyl-CoA-bound inactive and the active PANK3 conformations, overview) [Subramanian 2016]
IC50 in Mus musculus: 0.05-0.15 mM for 4-(2,4-dihydroxy-3,3-dimethylbutylamido)butyric acid (competitive inhibitor, IC50: 0.05-0.15 mM) [Zhang 2007]; 0.0000625 mM for acetyl-CoA [Leonardi 2007b]
KM in Mus musculus: 0.0057 mM for (R)-pantothenate (recombinant isozyme PanK1beta, pH 7.0, 37°C) [Zhang 2005]; 0.0095 mM for (R)-pantothenate (recombinant isozyme PanK3, pH 7.0, 37°C) [Zhang 2005]; 0.087 mM for ATP (recombinant isozyme PanK1beta, pH 7.0, 37°C) [Zhang 2005]; 0.112 mM for ATP (recombinant isozyme PanK3, pH 7.0, 37°C) [Zhang 2005]; allosteric regulation of mammalian pantothenate kinase [Subramanian 2016]
Function in Mus musculus: malfunction (the elimination of PanK1 reduces hepatic CoA levels. Pank1-deficient mice become hypoglycemic during a fast due to impaired gluconeogenesis) [Leonardi 2010b]; physiological function (pantothenate kinase 1 is required to support the metabolic transition from the fed to the fasted state) [Leonardi 2010b]; evolution (isozyme PANK3 belongs to the ASKHA kinase superfamily, which typically uses either an Asp or Glu residue as the catalytic base to activate the substrate hydroxyl for attack on the gamma-phosphate of ATP) [Subramanian 2016]; malfunction (mutant Pank1-/-Pank2-/- double knock-out mice are unable to metabolize fats and ketones resulting in early postnatal death, and Pank1-/-Pank3-/- and Pank2-/- Pank-/- double knock-out mice are both embryonic lethal. A chemical knockout of all pantothenate kinases in adult mice results in an 80% reduction in hepatic CoA levels and death within days) [Subramanian 2016]; malfunction (mutant Pank1-/-Pank2-/- double knock-out mice are unable to metabolize fats and ketones resulting in early postnatal death, and Pank1-/-Pank3-/- and Pank2-/- Pank-/-x03 double knock-out mice are both embryonic lethal. A chemical knockout of all pantothenate kinases in adult mice results in an 80% reduction in hepatic CoA levels and death within days) [Subramanian 2016]; malfunction (mutant Pank1-/-Pank2-/- double knock-out mice are unable to metabolize fats and ketones resulting in early postnatal death, and Pank1-/-Pank3-/- and Pank2-/-Pank3-/- double knock-out mice are both embryonic lethal. A chemical knockout of all pantothenate kinases in adult mice results in an 80% reduction in hepatic CoA levels and death within days) [Subramanian 2016]; physiological function (allosteric regulation of mammalian pantothenate kinase. Pantothenate kinase is the master regulator of CoA biosynthesis and is feedback-inhibited by acetyl-CoA) [Subramanian 2016]
Localisation in Mus musculus: cytosol [Leonardi 2007b]; cytosol (isozyme 2 of mice is cytosolic) [Subramanian 2016]; cytosol (isozyme 3 of mice is cytosolic) [Subramanian 2016]; endosome (isozyme 1beta) [Subramanian 2016]; isoform 1alpha is targeted to the nucleus, whereas isoform 1beta is associated with endosomes [Subramanian 2016]; nucleus (isozyme 1alpha) [Subramanian 2016]
Source tissue in Mus musculus: heart (mainly isoform mPanK1alpha) [Rock 2000]; kidney (both isoforms) [Rock 2000]; liver (mainly isoform mPanK1beta) [Rock 2000]; liver [Zhang 2005, Zhang 2007, Leonardi 2010b]; liver (chemical knockout of pantothenate kinase reveals the metabolic and genetic program responsible for hepatic coenzyme A homeostasis) [Zhang 2007]; brain (expression of PanK2 is higher in human brain compared to mouse brain) [Leonardi 2007b]
Variants in Mus musculus: construction of chimeric mutant enzymes PanK1beta-3-1beta and PanK3-1beta-3 by combination of isozymes PanK3 and PanK1beta, mutant show different sensitivity to feedback inhibitors compared to the wild-type isozymes, overview [Zhang 2005]; generation of unction Pank1-/-Pank2-/-, Pank1-/-Pank3-/-, and Pank2-/- Pank-/-double knock-out mice [Subramanian 2016]; generation of unction Pank1-/-Pank2-/-, Pank1-/-Pank3-/-, and Pank2-/-Pank-/-3 double knock-out mice [Subramanian 2016]
Subunits in Mus musculus: dimer (2 * 41100, isozyme Pank3, sequence calculation and gel filtration, 2 * 41600, isozyme Pank1beta, sequence calculation and gel filtration) [Zhang 2005]
Molecular weight in Mus musculus: 41100 Da (2 * 41100, isozyme Pank3, sequence calculation and gel filtration, 2 * 41600, isozyme Pank1beta, sequence calculation and gel filtration) [Zhang 2005]; 41600 Da (2 * 41100, isozyme Pank3, sequence calculation and gel filtration, 2 * 41600, isozyme Pank1beta, sequence calculation and gel filtration) [Zhang 2005]
pH optimum in Mus musculus: 7.5 (assay at) [Virga 2006]; 7 (assay at) [Zhang 2005]
Temperature optimum in Mus musculus: 37 °C (assay at) [Virga 2006, Zhang 2005]
Cloning in Mus musculus: DNA and amino acid sequence determination and analysis of isozymes PanK3 and PanK1beta, overexpression of wild-type isozymes PanK3 and PanK1beta and chimeric mutants thereof in HEK293T cells [Zhang 2005]; expression in HEK-293T cells [Zhang 2007]; gene PANK1, PANK1alpha and PANK1beta are splice variants of the PANK1 gene [Subramanian 2016]
Application in Mus musculus: medicine (pantothenic acid deprivation provides a useful phenocopy for pantothenate kinase associated neurodegeneration (formerly called Hallervorden-Spatz syndrome) and allows us to test pharmacological and other interventional strategies in the treatment of this devastating disease) [Kuo 2007]; medicine (the enzyme is a suitable target for therapeutic intervention in metabolic disorders that feature hyperglycemia and hypertriglyceridemia) [Leonardi 2010b]
Names used in Mus musculus: PanK [Virga 2006, Zhang 2005, Zhang 2007, Subramanian 2016]; mPanK2 [Leonardi 2007b, Subramanian 2016]; pantothenate kinase 2 [Leonardi 2007b, Kuo 2007, Subramanian 2016]; PanK2 [Kuo 2007, Subramanian 2016]; PanK1 (isoform) [Leonardi 2010b]; pantothenate kinase 1 [Leonardi 2010b, Subramanian 2016]; mPank1 [Subramanian 2016]; mPanK3 [Subramanian 2016]; PanK1 [Subramanian 2016]; PanK3 [Subramanian 2016]; pantothenate kinase 3 [Subramanian 2016]

References:
[Rock 2000] Rock, C.O.; Calder, R.B.; Karim, M.A.; Jackowski, S. Pantothenate kinase regulation of the intracellular concentration of coenzyme A (2000), J. Biol. Chem., 275, 1377-1383.
[Rock 2002] Rock, C.O.; Karim, M.A.; Zhang, Y.M.; Jackowski, S. The murine pantothenate kinase (Pank1) gene encodes two differentially regulated pantothenate kinase isozymes (2002), Gene, 291, 35-43.
[Spry 2005] Spry, C.; Chai, C.L.; Kirk, K.; Saliba, K.J. A class of pantothenic acid analogs inhibits Plasmodium falciparum pantothenate kinase and represses the proliferation of malaria parasites (2005), Antimicrob. Agents Chemother., 49, 4649-4657.
[Virga 2006] Virga, K.G.; Zhang, Y.M.; Leonardi, R.; Ivey, R.A.; Hevener, K.; Park, H.W.; Jackowski, S.; Rock, C.O.; Lee, R.E. Structure-activity relationships and enzyme inhibition of pantothenamide-type pantothenate kinase inhibitors (2006), Bioorg. Med. Chem., 14, 1007-1020.
[Zhang 2005] Zhang, Y.M.; Rock, C.O.; Jackowski, S. Feedback regulation of murine pantothenate kinase 3 by coenzyme A and coenzyme A thioesters (2005), J. Biol. Chem., 280, 32594-32601.
[Zhang 2007] Zhang, Y.M.; Chohnan, S.; Virga, K.G.; Stevens, R.D.; Ilkayeva, O.R.; Wenner, B.R.; Bain, J.R.; Newgard, C.B.; Lee, R.E.; Rock, C.O.; Jackowski, S. Chemical knockout of pantothenate kinase reveals the metabolic and genetic program responsible for hepatic coenzyme A homeostasis (2007), Chem. Biol., 14, 291-302.
[Lehane 2007] Lehane, A.M.; Marchetti, R.V.; Spry, C.; van Schalkwyk, D.A.; Teng, R.; Kirk, K.; Saliba, K.J. Feedback inhibition of pantothenate kinase regulates pantothenol uptake by the malaria parasite (2007), J. Biol. Chem., 282, 25395-25405.
[Leonardi 2007b] Leonardi, R.; Zhang, Y.M.; Lykidis, A.; Rock, C.O.; Jackowski, S. Localization and regulation of mouse pantothenate kinase 2 (2007), FEBS Lett., 581, 4639-4644.
[Kuo 2007] Kuo, Y.M.; Hayflick, S.J.; Gitschier, J. Deprivation of pantothenic acid elicits a movement disorder and azoospermia in a mouse model of pantothenate kinase-associated neurodegeneration (2007), J. Inherit. Metab. Dis., 30, 310-317.
[Leonardi 2010b] Leonardi, R.; Rehg, J.E.; Rock, C.O.; Jackowski, S. Pantothenate kinase 1 is required to support the metabolic transition from the fed to the fasted state (2010), PLoS ONE, 5, e11107.
[Spry 2018] Spry, C.; Sewell, A.L.; Hering, Y.; Villa, M.V.J.; Weber, J.; Hobson, S.J.; Harnor, S.J.; Gul, S.; Marquez, R.; Saliba, K.J. Structure-activity analysis of CJ-15,801 analogues that interact with Plasmodium falciparum pantothenate kinase and inhibit parasite proliferation (2018), Eur. J. Med. Chem., 143, 1139-1147 .
[Subramanian 2016] Subramanian, C.; Yun, M.K.; Yao, J.; Sharma, L.K.; Lee, R.E.; White, S.W.; Jackowski, S.; Rock, C.O. Allosteric regulation of mammalian pantothenate kinase (2016), J. Biol. Chem., 291, 22302-22314 .
[Tjhin 2018] Tjhin, E.T.; Spry, C.; Sewell, A.L.; Hoegl, A.; Barnard, L.; Sexton, A.E.; Siddiqui, G.; Howieson, V.M.; Maier, A.G.; Creek, D.J.; Strauss, E.; Marquez, R.; Auclair, K.; Saliba, K.J. Mutations in the pantothenate kinase of Plasmodium falciparum confer diverse sensitivity profiles to antiplasmodial pantothenate analogues (2018), PLoS Pathog., 14, e1006918 .